Hierarchy: ICD-11 International Classification of Diseases (part 14 of 21)
KEGG BRITE hierarchy br08411

20 Developmental anomalies:
      LD44.C1 Deletions of the short arm of chromosome 12
      LD44.CY Other specified deletions of chromosome 12
      LD44.CZ Deletions of chromosome 12, unspecified
    LD44.D Deletions of chromosome 13
    LD44.E Deletions of chromosome 14
    LD44.F Deletions of chromosome 15
    LD44.G Deletions of chromosome 16
      LD44.G0 Deletions of the long arm of chromosome 16
      LD44.G1 Deletions of the short arm of chromosome 16
      LD44.GY Other specified deletions of chromosome 16
      LD44.GZ Deletions of chromosome 16, unspecified
    LD44.H Deletions of chromosome 17
      LD44.H0 Deletions of the long arm of chromosome 17
      LD44.H1 Deletions of the short arm of chromosome 17
      LD44.HY Other specified deletions of chromosome 17
      LD44.HZ Deletions of chromosome 17, unspecified
    LD44.J Deletions of chromosome 18
      LD44.J0 Deletions of the long arm of chromosome 18
      LD44.J1 Deletions of the short arm of chromosome 18
      LD44.JY Other specified deletions of chromosome 18
      LD44.JZ Deletions of chromosome 18, unspecified
    LD44.K Deletions of chromosome 19
      LD44.K0 Deletions of the long arm of chromosome 19
      LD44.K1 Deletions of the short arm of chromosome 19
      LD44.KY Other specified deletions of chromosome 19
      LD44.KZ Deletions of chromosome 19, unspecified
    LD44.L Deletions of chromosome 20
      LD44.L0 Deletions of the long arm of chromosome 20
      LD44.L1 Deletions of the short arm of chromosome 20
      LD44.LY Other specified deletions of chromosome 20
      LD44.LZ Deletions of chromosome 20, unspecified
    LD44.M Deletions of chromosome 21
    LD44.N Deletions of chromosome 22
      LD44.N0 CATCH 22 phenotype
      LD44.NY Other specified deletions of chromosome 22
      LD44.NZ Deletions of chromosome 22, unspecified
    LD44.P Deletions with other complex rearrangements
    LD44.Y Other specified deletions of the autosomes
    LD44.Z Deletions of the autosomes, unspecified
  LD45 Uniparental disomies
    LD45.0 Uniparental disomies of maternal origin
    LD45.1 Uniparental disomies of paternal origin
    LD45.Y Other specified uniparental disomies
    LD45.Z Uniparental disomies, unspecified
  LD46 Imprinting errors
    LD46.0 Maternal imprinting error
    LD46.1 Paternal imprinting error
    LD46.Y Other specified imprinting errors
    LD46.Z Imprinting errors, unspecified
  LD47 Balanced rearrangements or structural rearrangements
    LD47.0 Balanced translocation and insertion in normal individual
    LD47.1 Chromosome inversion in normal individual
    LD47.2 Balanced autosomal rearrangement in abnormal individual
    LD47.3 Balanced sex or autosomal rearrangement in abnormal individual
    LD47.4 Autosomal fragile site
    LD47.Y Other specified balanced rearrangements or structural rearrangements
    LD47.Z Balanced rearrangements or structural rearrangements, unspecified
  Sex chromosome anomalies
    LD50 Number anomalies of chromosome X
      LD50.0 Turner syndrome
        LD50.00 Karyotype 45, X
        LD50.01 Karyotype 46, X iso Xq
        LD50.02 Karyotype 46, X with abnormal sex chromosome, except iso Xq
        LD50.03 Mosaicism, 45, X, 46, XX or XY
        LD50.04 Mosaicism, 45, X or other cell line with abnormal sex chromosome
      LD50.1 Karyotype 47,XXX
      LD50.2 Mosaicism, lines with various numbers of X chromosomes
      LD50.3 Klinefelter syndrome
        LD50.30 Klinefelter syndrome with karyotype 47,XXY, regular
        LD50.31 Klinefelter syndrome, male with more than two X chromosomes
        LD50.3Y Other specified Klinefelter syndrome
        LD50.3Z Klinefelter syndrome, unspecified
      LD50.Y Other specified number anomalies of chromosome X
      LD50.Z Number anomalies of chromosome X, unspecified
    LD51 Structural anomalies of chromosome X, excluding Turner syndrome
    LD52 Number anomalies of chromosome Y
      LD52.0 Male with 46,XX karyotype
      LD52.1 Male with double or multiple Y
      LD52.Y Other specified number anomalies of chromosome Y
      LD52.Z Number anomalies of chromosome Y, unspecified
    LD53 Structural anomalies of chromosome Y
    LD54 Male with sex chromosome mosaicism
    LD55 Fragile X chromosome
    LD56 Chimaera 46, XX, 46, XY
      LD56.0 Androgenetic chimaera
      LD56.1 Gynogenetic chimaera
      LD56.Y Other specified chimaera 46, XX, 46, XY
      LD56.Z Chimaera 46, XX, 46, XY, unspecified
    LD5Y Other specified sex chromosome anomalies
    LD5Z Sex chromosome anomalies, unspecified
  LD7Y Other specified chromosomal anomalies, excluding gene mutations
  LD7Z Chromosomal anomalies, excluding gene mutations, unspecified
LD90 Conditions with disorders of intellectual development as a relevant clinical feature
  LD90.0 Angelman syndrome
  LD90.1 Early-onset parkinsonism intellectual deficit
  LD90.2 Pelizaeus-Merzbacher-like disease
  LD90.3 Prader-Willi syndrome
  LD90.4 Rett syndrome
  LD90.Y Other specified conditions with disorders of intellectual development as a relevant clinical feature
  LD90.Z Conditions with disorders of intellectual development as a relevant clinical feature, unspecified
LD9Y Other specified developmental anomalies
LD9Z Developmental anomalies, unspecified

21 Symptoms, signs or clinical findings, not elsewhere classified:
Symptoms, signs or clinical findings of blood, blood-forming organs, or the immune system
  Symptoms or signs of blood, blood-forming organs, or the immune system
    MA00 Symptom or complaint of the blood
    MA01 Enlarged lymph nodes
      MA01.0 Localised lymph node enlargement
      MA01.1 Generalised lymph node enlargement
      MA01.Z Enlarged lymph nodes, unspecified
    MA0Y Other specified symptoms or signs of blood, blood-forming organs, or the immune system
  Clinical findings in blood, blood-forming organs, or the immune system
    MA10 Abnormal serum enzyme levels
      MA10.0 Elevation of levels of transaminase or lactic acid dehydrogenase
      MA10.1 Abnormal levels of other specified serum enzymes
      MA10.2 Abnormal level of unspecified serum enzyme
    MA11 Clinical findings of hormones in blood, blood-forming organs, or the immune system
    MA12 Clinical findings of drugs, medicaments or biological substances in blood, blood-forming organs, or the immune system
      MA12.0 Finding of opiate drug in blood
      MA12.1 Finding of cocaine in blood
      MA12.2 Finding of hallucinogen in blood
      MA12.3 Finding of psychotropic drug in blood
      MA12.4 Finding of steroid agent in blood
      MA12.Y Other specified clinical findings of drugs, medicaments or biological substances in blood, blood-forming organs, or the immune system
    MA13 Clinical findings of substances chiefly nonmedicinal as to source in blood, blood-forming organs, or the immune system
      MA13.0 Finding of abnormal level of heavy metals in blood
        MA13.00 Abnormal level of lead in blood
        MA13.0Y Finding of abnormal level of other specified heavy metals in blood
      MA13.1 Finding of alcohol in blood
      MA13.Y Abnormal level of other specified substances chiefly nonmedicinal as to source in blood, blood-forming organs and the immune system
    MA14 Immunological findings in blood, blood-forming organs, or the immune system
      MA14.0 Laboratory evidence of human immunodeficiency virus
      MA14.1 Certain specified immunological findings
        MA14.10 Abnormal reaction to tuberculin test
        MA14.11 Anticitrullinated protein antibody negative
        MA14.12 Anticitrullinated protein antibody positive
        MA14.13 Anti-nuclear antibody negative
        MA14.14 Anti-nuclear antibody positive
        MA14.15 Elevated C-reactive protein
        MA14.16 False-positive serological test for syphilis
        MA14.17 Human leukocyte antigen negative
        MA14.18 Human leukocyte antigen positive
        MA14.19 Neural autoantibody negative
        MA14.1A Neural autoantibody positive
        MA14.1B Prostate specific antigen positive
        MA14.1C Raised antibody titre
        MA14.1D Rheumatoid factor negative
        MA14.1E Rheumatoid factor positive
      MA14.Y Other specified immunological findings in blood, blood-forming organs, or the immune system
    MA15 Microbiological findings in blood, blood-forming organs, or the immune system
      MA15.0 Bacteraemia
      MA15.1 Fungaemia
      MA15.Y Other specified microbiological findings in blood, blood-forming organs, or the immune system
    MA16 Cytological findings in blood, blood-forming organs, or the immune system
      MA16.0 Abnormality of red blood cells
        MA16.00 Haemolysis, not elsewhere classified
        MA16.0Y Other specified abnormality of red blood cells
        MA16.0Z Abnormality of red blood cells, unspecified
      MA16.1 Abnormality of white blood cells
        MA16.10 Decreased white blood cell count
        MA16.11 Elevated white blood cell count
        MA16.1Z Abnormality of white blood cells, unspecified
      MA16.Y Other specified cytological findings in blood, blood-forming organs, or the immune system
      MA16.Z Cytological findings in blood, blood-forming organs, or the immune system, unspecified
    MA17 Histological findings in blood, blood-forming organs, or the immune system
    MA18 Certain clinical findings of blood chemistry
      MA18.0 Elevated blood glucose level
        MA18.00 Abnormal glucose tolerance test
        MA18.0Y Other specified elevated blood glucose level
        MA18.0Z Elevated blood glucose level, unspecified
      MA18.1 Abnormal level of blood mineral
      MA18.2 Abnormal arterial blood-gas level
      MA18.3 Abnormal coagulation profile
      MA18.4 Low haemoglobin
      MA18.Y Other specified abnormal findings of blood chemistry
      MA18.Z Abnormal findings of blood chemistry, unspecified
    MA19 Certain abnormalities of plasma proteins
      MA19.0 Abnormality of albumin
      MA19.1 Abnormality of alphafetoprotein
      MA19.2 Abnormality of globulin
      MA19.Y Abnormalities of other specified plasma proteins
      MA19.Z Abnormalities of unspecified plasma proteins
    MA1A Elevated erythrocyte sedimentation rate or abnormality of plasma viscosity
      MA1A.0 Elevated erythrocyte sedimentation rate
      MA1A.1 Abnormal plasma viscosity
    MA1Y Other specified clinical findings in blood, blood-forming organs, or the immune system
Symptoms, signs or clinical findings of endocrine, nutritional or metabolic diseases
  Results of function studies of the endocrine, nutritional or metabolic diseases
    MA50 Abnormal results of thyroid function studies
    MA51 Abnormal results of other endocrine function studies
  MA6Y Other specified symptoms, signs or clinical findings of endocrine, nutritional or metabolic diseases
Symptoms, signs or clinical findings of speech, language or voice
  Symptoms or signs involving speech, language or voice
    MA80 Speech or language disturbances
      MA80.0 Aphasia
      MA80.1 Dysphasia
      MA80.2 Dysarthria
        MA80.20 Anarthria
        MA80.2Y Other specified dysarthria
        MA80.2Z Dysarthria, unspecified
      MA80.Y Other specified speech or language disturbances
      MA80.Z Speech or language disturbances, unspecified
    MA81 Speech dysfluency
    MA82 Voice disturbances
      MA82.0 Aphonia
      MA82.1 Dysphonia
        MA82.10 Hoarseness
        MA82.1Y Other specified dysphonia
        MA82.1Z Dysphonia, unspecified
      MA82.2 Nasality
      MA82.Y Other specified voice disturbances
      MA82.Z Voice disturbances, unspecified
    MA8Y Other specified symptoms or signs involving speech, language or voice
  MB0Y Other specified symptoms, signs or clinical findings of speech, language or voice
Mental or behavioural symptoms, signs or clinical findings
  MB20 Symptoms, signs or clinical findings involving consciousness
    MB20.0 Stupor
    MB20.1 Coma
    MB20.2 Clouding of consciousness
    MB20.Y Other specified symptoms, signs or clinical findings involving consciousness
  MB21 Symptoms, signs or clinical findings involving cognition
    MB21.0 Age-associated cognitive decline
    MB21.1 Amnesia
      MB21.10 Anterograde amnesia
      MB21.11 Retrograde amnesia
      MB21.12 Transient global amnesia
      MB21.1Y Other specified amnesia
      MB21.1Z Amnesia, unspecified
    MB21.2 Anosognosia
    MB21.3 Confabulation
    MB21.4 Disorientation
    MB21.5 Distractibility
    MB21.6 Impaired abstract thinking
    MB21.7 Impaired executive functioning
    MB21.8 Impaired judgment
    MB21.9 Perseveration
    MB21.A Poor concentration
    MB21.B Racing thoughts
    MB21.Y Other specified symptoms, signs or clinical findings involving cognition
    MB21.Z Symptoms, signs or clinical findings involving cognition, unspecified
  MB22 Symptoms or signs involving motivation or energy
    MB22.0 Avolition
    MB22.1 Decreased libido
    MB22.2 Demoralization
    MB22.3 Hopelessness
    MB22.4 Increased energy
    MB22.5 Increased goal-directed activity
    MB22.6 Increased libido
    MB22.7 Tiredness
    MB22.Y Other specified symptoms or signs involving motivation or energy
    MB22.Z Symptoms or signs involving motivation or energy, unspecified
  MB23 Symptoms or signs involving appearance or behaviour
    MB23.0 Aggressive behaviour
    MB23.1 Antisocial behaviour
    MB23.2 Avoidance behaviour
    MB23.3 Bradyphrenia
    MB23.4 Compulsions
    MB23.5 Coprolalia
    MB23.6 Disorganised behaviour
    MB23.7 Disheveled appearance
    MB23.8 Disruptive behaviour
    MB23.9 Echolalia
    MB23.A Excessive crying of child, adolescent, or adult
    MB23.C Increased sociability
    MB23.D Mutism
    MB23.E Non-suicidal self-injury
    MB23.F Odd or peculiar appearance
    MB23.G Odd or peculiar behaviour
    MB23.H Panic attack
    MB23.J Poor personal hygiene
    MB23.K Poverty of speech
    MB23.L Pressured speech
    MB23.M Psychomotor agitation
    MB23.N Psychomotor retardation
    MB23.Q Social withdrawal
    MB23.R Suicide attempt
    MB23.S Suicidal behaviour
    MB23.Y Other specified symptoms and signs involving appearance and behaviour
    MB23.Z Symptoms and signs involving appearance and behaviour, unspecified
  MB24 Symptoms or signs involving mood or affect
    MB24.0 Ambivalence
    MB24.1 Anger
    MB24.2 Anhedonia
    MB24.3 Anxiety
    MB24.4 Apathy
    MB24.5 Depressed mood
    MB24.6 Disturbance of affect
      MB24.60 Constricted affect
      MB24.61 Blunted affect
      MB24.62 Flat affect
      MB24.63 Labile affect
      MB24.64 Inappropriate affect
      MB24.6Y Other specified disturbance of affect
      MB24.6Z Disturbance of affect, unspecified
    MB24.7 Dysphoria
    MB24.8 Elevated mood
    MB24.9 Euphoria
    MB24.A Fear
    MB24.B Feelings of guilt
    MB24.C Irritability
    MB24.D Leaden paralysis
    MB24.E Mental rumination
    MB24.F Restlessness
    MB24.G Tantrum
    MB24.H Worry
    MB24.Y Other specified symptoms and signs involving mood or affect
    MB24.Z Symptoms and signs involving mood or affect, unspecified
  MB25 Symptoms or signs involving form of thought
    MB25.0 Symptoms or signs of thought disorder
      MB25.00 Circumstantiality
      MB25.01 Tangentiality
      MB25.02 Disorganised thinking
      MB25.03 Incoherence
      MB25.0Y Other specified symptoms or signs of thought disorder
      MB25.0Z Symptoms or signs of thought disorder, unspecified
    MB25.1 Flight of ideas
    MB25.2 Neologisms
    MB25.3 Thought blocking
    MB25.Y Other specified symptoms or signs of form of thought
    MB25.Z Symptoms or signs of form of thought, unspecified
  MB26 Symptoms or signs involving content of thought
    MB26.0 Delusion
      MB26.00 Bizarre delusion
      MB26.01 Delusion of being controlled
      MB26.02 Delusion of guilt
      MB26.03 Delusion of reference
      MB26.04 Erotomanic delusion
      MB26.05 Grandiose delusion
      MB26.06 Jealous delusion
      MB26.07 Persecutory delusion
      MB26.08 Religious delusion
      MB26.09 Somatic delusion
      MB26.0A Nihilistic delusion
      MB26.0B Misidentification delusion
      MB26.0C Delusion of impoverishment
      MB26.0Y Other specified delusion
      MB26.0Z Delusion, unspecified
    MB26.1 Experiences of influence, passivity, and control
      MB26.10 Thought broadcasting
      MB26.11 Thought insertion
      MB26.12 Thought withdrawal
      MB26.1Y Other specified experiences of influence, passivity, and control
      MB26.1Z Experiences of influence, passivity, and control, unspecified
    MB26.2 Grandiosity
    MB26.3 Homicidal ideation
    MB26.4 Identity disturbance
    MB26.5 Obsessions
    MB26.6 Overvalued ideas
    MB26.7 Paranoid ideation
    MB26.8 Referential thinking
    MB26.9 Suspiciousness
    MB26.A Suicidal ideation
    MB26.Y Other specified symptoms or signs involving content of thought
    MB26.Z Symptoms or signs involving content of thought, unspecified
  MB27 Symptoms or signs involving perceptual disturbance
    MB27.0 Depersonalisation
    MB27.1 Derealisation
    MB27.2 Hallucinations
      MB27.20 Auditory hallucinations
      MB27.21 Gustatory hallucinations
      MB27.22 Hypnopompic hallucinations
      MB27.23 Hypnagogic hallucinations
      MB27.24 Olfactory hallucinations
      MB27.25 Somatic hallucinations
      MB27.26 Tactile hallucinations
      MB27.27 Visual hallucinations
      MB27.2Y Other specified hallucinations
      MB27.2Z Hallucinations, unspecified
    MB27.3 Disturbance of body image
    MB27.4 Illusions
    MB27.Y Other specified symptoms or signs of perceptual disturbance
    MB27.Z Symptoms or signs of perceptual disturbance, unspecified
  MB28 Symptoms or signs related to personality features
    MB28.0 Attention seeking
    MB28.1 Callousness
    MB28.2 Eccentricity
    MB28.3 Entitlement
    MB28.4 Hostility
    MB28.5 Impulsivity
    MB28.6 Indecisiveness
    MB28.7 Irresponsibility
    MB28.8 Low frustration tolerance
    MB28.9 Low self-esteem
    MB28.A Negative affectivity
    MB28.B Negativism
    MB28.C Perfectionism
    MB28.D Pessimism
    MB28.E Recklessness
    MB28.F Sensation seeking
    MB28.G Stubbornness
    MB28.H Submissiveness
    MB28.Y Other specified symptoms and signs related to personality features
    MB28.Z Symptoms and signs related to personality features, unspecified
  MB29 Symptoms or signs involving eating and related behaviour
    MB29.0 Avoidant or restrictive eating
    MB29.1 Binge eating
    MB29.2 Eating of non-nutritive substances
    MB29.3 Purging behaviour
    MB29.4 Rumination-regurgitation
    MB29.Y Other specified symptoms and signs involving eating and related behaviour
    MB29.Z Symptoms and signs involving eating and related behaviour, unspecified
  MB2A Symptoms or signs involving elimination
    MB2A.0 Soiling
    MB2A.1 Wetting
    MB2A.Y Other specified symptoms and signs involving elimination
    MB2A.Z Symptoms and signs involving elimination, unspecified
  MB2Y Other specified mental or behavioural symptoms, signs or clinical findings
Symptoms, signs or clinical findings of the nervous system
  Symptoms or signs involving the nervous system
    MB40 Sensation disturbance
      MB40.0 Asomatognosia
      MB40.1 Allodynia
      MB40.2 Anacusis
      MB40.3 Anaesthesia of skin
      MB40.4 Tingling fingers or feet or toes
      MB40.5 Hyperaesthesia
      MB40.6 Dysesthesia
      MB40.7 Acroparaesthesia
      MB40.8 Analgesia
      MB40.9 Neurological neglect syndrome
      MB40.Y Other specified sensation disturbance
      MB40.Z Sensation disturbance, unspecified
    MB41 Disturbances of smell or taste
      MB41.0 Anosmia
      MB41.1 Parosmia
      MB41.2 Dysgeusia
      MB41.3 Hyposmia
      MB41.Y Other specified disturbances of smell or taste
      MB41.Z Disturbances of smell or taste, unspecified
    MB42 Phonophobia
    MB43 Dyssomnia
    MB44 Abnormalities of gait or mobility
      MB44.0 Ataxic gait
      MB44.1 Paralytic gait
      MB44.2 Difficulty in walking
      MB44.3 Immobility
      MB44.Y Other specified abnormalities of gait or mobility
      MB44.Z Abnormalities of gait or mobility, unspecified
    MB45 Lack of coordination
      MB45.0 Ataxia, unspecified
      MB45.1 Automatism
      MB45.2 Atonia
      MB45.3 Head drop
      MB45.4 Intention tremor
      MB45.Y Other specified lack of coordination
      MB45.Z Lack of coordination, unspecified
    MB46 Abnormal involuntary movements
      MB46.0 Asterixis
      MB46.1 Abnormal head movements
      MB46.2 Athetosis
      MB46.3 Drop attack
      MB46.4 Titubation
      MB46.5 Shuddering
      MB46.Y Other specified abnormal involuntary movements
      MB46.Z Abnormal involuntary movements, unspecified
    MB47 Abnormality of tonus or reflex
      MB47.0 Abnormal reflex
      MB47.1 Abnormal posture
      MB47.2 Clonus
      MB47.3 Cramp or spasm
      MB47.4 Dystonia
      MB47.5 Fasciculation
      MB47.6 Meningismus
      MB47.7 Muscle fibrillation
      MB47.8 Muscular hypertonia
      MB47.9 Myotonia
      MB47.A Ophthalmoparesis
      MB47.B Opisthotonos
      MB47.C Tendency to fall
      MB47.D Tetany
      MB47.Y Other specified abnormality of tonus or reflex
      MB47.Z Abnormality of tonus or reflex, unspecified
    MB48 Dizziness or giddiness
      MB48.0 Vertigo
        MB48.00 Vertigo of central origin
        MB48.0Y Other specified vertigo
        MB48.0Z Vertigo, unspecified
      MB48.1 Disorder of equilibrium
      MB48.2 Exertional dizziness
      MB48.3 Light-headedness
      MB48.4 Presyncope
      MB48.Y Other specified dizziness or giddiness
      MB48.Z Dizziness or giddiness, unspecified
    MB49 Aura
    MB4A Apraxia
    MB4B Symbolic dysfunctions
      MB4B.0 Dyslexia or alexia
      MB4B.1 Agnosia
      MB4B.2 Acalculia
      MB4B.3 Agraphia
      MB4B.4 Anomia
      MB4B.5 Dyscalculia
      MB4B.Y Other specified symbolic dysfunctions
      MB4B.Z Symbolic dysfunctions, unspecified
    MB4C Gerstmann syndrome
    MB4D Headache, not elsewhere classified
    Paralytic symptoms
      MB50 Tetraplegia
        MB50.0 Flaccid tetraplegia
        MB50.1 Spastic tetraplegia
        MB50.Z Tetraplegia, unspecified
      MB51 Diplegia of upper extremities
        MB51.0 Flaccid diplegia of upper extremities
        MB51.1 Spastic diplegia of upper extremities
        MB51.Z Diplegia of upper extremities, unspecified
      MB52 Diplegia of lower extremities
      MB53 Hemiplegia
        MB53.0 Alternating hemiplegia
        MB53.1 Flaccid hemiplegia
        MB53.2 Spastic hemiplegia
        MB53.Z Hemiplegia, unspecified
      MB54 Monoplegia of upper extremity
        MB54.0 Flaccid monoplegia of upper extremity
        MB54.1 Spastic monoplegia of upper extremity
        MB54.Z Monoplegia of upper extremity, unspecified
      MB55 Monoplegia of lower extremity
        MB55.0 Flaccid monoplegia of lower extremity
        MB55.1 Spastic monoplegia of lower extremity
        MB55.Z Monoplegia of lower extremity, unspecified
      MB56 Paraplegia
      MB57 Functional level of injury of spinal cord
        MB57.0 Functional level of injury of cervical spinal cord
        MB57.1 Functional level of injury of thoracic spinal cord
        MB57.2 Functional level of injury of lumbar spinal cord
        MB57.3 Functional level of injury of spinal cord, sacrum
        MB57.Y Other specified functional level of injury of spinal cord
        MB57.Z Functional level of injury of spinal cord, unspecified
      MB5Y Other specified paralytic symptoms
      MB5Z Paralytic symptoms, unspecified
    MB60 Sleeptalking
    MB6Y Other specified symptoms or signs involving the nervous system
  Clinical findings in the nervous system
    MB70 Clinical findings in cerebrospinal fluid
      MB70.0 Abnormal level of enzymes in cerebrospinal fluid
      MB70.1 Abnormal level of hormones in cerebrospinal fluid
      MB70.2 Abnormal level of drugs, medicaments or biological substances in cerebrospinal fluid
      MB70.3 Abnormal level of substances chiefly nonmedicinal as to source in cerebrospinal fluid
      MB70.4 Abnormal immunological findings in cerebrospinal fluid
      MB70.5 Abnormal microbiological findings in cerebrospinal fluid
      MB70.6 Abnormal cytological findings in cerebrospinal fluid
      MB70.7 Abnormal histological findings in cerebrospinal fluid
      MB70.8 Other abnormal findings in cerebrospinal fluid
      MB70.Y Other specified clinical findings in cerebrospinal fluid
      MB70.Z Clinical findings in cerebrospinal fluid, unspecified
    MB71 Clinical findings on diagnostic imaging of central nervous system
      MB71.0 Intracranial space-occupying lesion
      MB71.Y Other specified clinical findings on diagnostic imaging of central nervous system
      MB71.Z Clinical findings on diagnostic imaging of central nervous system, unspecified
    MB72 Results of function studies of the nervous system
    MB7Y Other specified clinical findings in the nervous system
  MB9Y Other specified symptoms, signs or clinical findings of the nervous system
Symptoms, signs or clinical findings of the visual system
  Symptoms or signs involving the visual system
    MC10 Eye appearance abnormal
    MC11 Eye sensation abnormal
    MC12 Chronic enlargement of lacrimal gland
    MC13 Epiphora
    MC14 Eye discharge
    MC15 Red eye
    MC16 Pallor conjunctiva
    MC17 Icteric sclera
    MC18 Ocular pain
    MC19 Quadrantanopia
    MC1A Visual floaters
    MC1B Symptom or complaint of the eyelid
    MC1C Symptom or complaint of glasses
    MC1D Symptom or complaint of contact lens
    MC1Y Other specified symptoms or signs involving the visual system
  MC20 Clinical findings of the visual system
    MC20.0 Staphyloma
    MC20.1 Small drusen of the macula
    MC20.2 Hypopyon
    MC20.Y Other specified clinical findings of the visual system
  MC21 Impairment of electrophysiological functions
    MC21.0 Profound impairment of electrooculogram
    MC21.1 Normal electroretinogram
    MC21.Y Other specified impairment of electrophysiological functions
    MC21.Z Impairment of electrophysiological functions, unspecified
  MC2Y Other specified symptoms, signs or clinical findings of the visual system
Symptoms, signs or clinical findings of ear or mastoid process
  Symptoms or signs involving the ear or mastoid process
    MC40 Plugged feeling ear
    MC41 Tinnitus
    MC4Y Other specified symptoms or signs involving the ear or mastoid process
  MC6Y Other specified symptoms, signs or clinical findings of ear or mastoid process
Symptoms, signs or clinical findings of the circulatory system
  Symptoms or signs involving the circulatory system
    MC80 Abnormal blood-pressure reading, without diagnosis of hypertension or hypotension
      MC80.0 Elevated blood-pressure reading, without diagnosis of hypertension
        MC80.00 White coat hypertension
        MC80.01 Combined diastolic and systolic elevated blood pressure reading without diagnosis of hypertension
        MC80.02 Diastolic elevated blood pressure reading without diagnosis of hypertension
        MC80.03 Systolic elevated blood pressure reading without diagnosis of hypertension
        MC80.0Y Other specified elevated blood-pressure reading, without diagnosis of hypertension
        MC80.0Z Elevated blood-pressure reading, without diagnosis of hypertension, unspecified
      MC80.1 Nonspecific low blood-pressure reading
      MC80.Y Other specified abnormal blood-pressure reading, without diagnosis of hypertension or hypotension
      MC80.Z Abnormal blood-pressure reading, without diagnosis of hypertension or hypotension, unspecified
    MC81 Abnormalities of heart beat
      MC81.0 Tachycardia, unspecified
      MC81.1 Bradycardia, unspecified
      MC81.2 Palpitations
      MC81.3 Paroxysmal tachycardia
      MC81.4 Pulseless electrical activity, not elsewhere classified
      MC81.Y Other specified abnormalities of heart beat
      MC81.Z Abnormalities of heart beat, unspecified
    MC82 Cardiac arrest
      MC82.0 Ventricular tachycardia and fibrillation cardiac arrest
      MC82.1 Bradycardic cardiac arrest
      MC82.2 Asystolic cardiac arrest
      MC82.3 Cardiac arrest with pulseless electrical activity
      MC82.4 Cardiopulmonary arrest
      MC82.Z Cardiac arrest, unspecified
    MC83 Cardiac murmurs or other cardiac sounds
      MC83.0 Benign or innocent cardiac murmurs
      MC83.1 Other cardiac sounds
      MC83.Z Cardiac murmurs or sounds, unspecified
    MC84 Cardiovascular pain
    MC85 Gangrene
    MC86 Precordial pain
    MC87 Pressure or tightness of heart
    MC88 Prominent veins
    MC8Y Other specified symptoms or signs involving the circulatory system
  MC90 Clinical findings on diagnostic imaging of heart or coronary circulation
  MC91 Results of function studies of the circulatory system
  MC9Y Other specified symptoms, signs or clinical findings of the circulatory system
Symptoms, signs or clinical findings of the respiratory system
  Symptoms or signs involving the respiratory system
    MD10 Abnormal sputum
    MD11 Abnormalities of breathing
      MD11.0 Apnoea
      MD11.1 Asphyxia
      MD11.2 Ataxic breathing
      MD11.3 Breath holding
      MD11.4 Sleep related Cheyne-Stokes respiration
      MD11.5 Dyspnoea
      MD11.6 Hiccough
      MD11.7 Hyperventilation
      MD11.8 Mouth breathing
        MD11.80 Stertor
        MD11.8Y Other specified mouth breathing
        MD11.8Z Mouth breathing, unspecified
      MD11.9 Nasal congestion
      MD11.A Sneezing
      MD11.B Stridor
      MD11.C Wheezing
      MD11.D Yawning
      MD11.Y Other specified abnormalities of breathing
      MD11.Z Abnormalities of breathing, unspecified
    MD12 Cough
    Haemorrhage from respiratory passages
      MD20 Epistaxis
      MD21 Haemorrhage from throat
      MD22 Haemoptysis
      MD23 Haemorrhage from other sites in respiratory passages
      MD24 Acute idiopathic pulmonary haemorrhage in infants over 28 days of age
      MD2Z Haemorrhage from respiratory passages, unspecified
    MD30 Pain in throat or chest
      MD30.0 Chest pain on breathing
      MD30.1 Other chest pain
      MD30.Z Chest pain, unspecified
    MD31 Pleurisy
    MD32 Rales
    MD33 Respiratory arrest
    MD34 Symptom or complaint of the nose
    MD35 Symptom or complaint of the sinus
    MD36 Symptom or complaint of the throat
      MD36.0 Pain in throat
      MD36.Y Other specified symptom or complaint of the throat
      MD36.Z Symptom or complaint of the throat, unspecified
    MD3Y Other specified symptoms or signs involving the respiratory system
  Clinical findings in the respiratory system
    MD40 Clinical findings in specimens from respiratory organs or thorax
      MD40.0 Abnormal level of enzymes in specimens from respiratory organs or thorax
      MD40.1 Abnormal level of hormones in specimens from respiratory organs or thorax
      MD40.2 Abnormal level of drugs, medicaments and biological substances in specimens from respiratory organs or thorax
      MD40.3 Abnormal level of substances chiefly nonmedicinal as to source in specimens from respiratory organs or thorax
      MD40.4 Abnormal immunological findings in specimens from respiratory organs or thorax
      MD40.5 Abnormal microbiological findings in specimens from respiratory organs or thorax
        MD40.50 Positive culture from nose
        MD40.51 Positive sputum culture
        MD40.52 Positive throat culture
        MD40.5Y Other specified abnormal microbiological findings in specimens from respiratory organs or thorax
        MD40.5Z Abnormal microbiological findings in specimens from respiratory organs or thorax, unspecified
      MD40.6 Abnormal cytological findings in specimens from respiratory organs or thorax
      MD40.7 Abnormal histological findings in specimens from respiratory organs or thorax
      MD40.Y Other specified clinical findings in specimens from respiratory organs or thorax
    MD41 Clinical findings on diagnostic imaging of lung
    MD42 Results of function studies of the respiratory system
    MD4Y Other specified clinical findings in the respiratory system
  MD6Y Other specified symptoms, signs or clinical findings of the respiratory system
Symptoms, signs or clinical findings of the digestive system or abdomen
  Symptoms or signs involving the digestive system or abdomen
    MD80 Symptoms or signs of the orofacial complex
      MD80.0 Symptom or complaint of the teeth or gum
      MD80.1 Symptom or complaint of the mouth, tongue or lip
      MD80.Y Other specified symptoms or signs of the orofacial complex
    MD81 Abdominal or pelvic pain
      MD81.0 Abdominal tenderness
      MD81.1 Localised abdominal pain
        MD81.10 Pain localised to upper abdomen
        MD81.11 Pelvic or perineal pain
        MD81.12 Pain localised to other parts of lower abdomen
        MD81.1Z Localised abdominal pain, unspecified
      MD81.2 Generalised abdominal pain
      MD81.3 Acute abdomen
      MD81.4 Other and unspecified abdominal pain
    MD82 Intra-abdominal or pelvic swelling, mass or lump
    Symptoms related to the upper gastrointestinal tract
      MD90 Nausea or vomiting
        MD90.0 Nausea
        MD90.1 Vomiting
      MD91 Belching
      MD92 Dyspepsia
      MD93 Dysphagia
      MD94 Halitosis
      MD95 Heartburn
      MD9Y Other specified symptoms related to the upper gastrointestinal tract
    Symptoms related to the lower gastrointestinal tract or abdomen
      ME00 Abdominal compartment syndrome
      ME01 Abdominal distension
      ME02 Abdominal rigidity
      ME03 Abnormal bowel sounds
        ME03.0 Hyperactive bowel sounds
        ME03.1 Absent bowel sounds
        ME03.Z Abnormal bowel sounds, unspecified
      ME04 Ascites
        ME04.0 Fluid in peritoneal cavity
        ME04.Y Other specified ascites
        ME04.Z Ascites, unspecified
      ME05 Change in bowel habit
        ME05.0 Constipation
        ME05.1 Diarrhoea
        ME05.Y Other specified change in bowel habit
        ME05.Z Change in bowel habit, unspecified
      ME06 Chronic enteritis of uncertain aetiology
      ME07 Faecal incontinence
        ME07.0 Faecal smearing
        ME07.1 Incomplete defaecation
        ME07.2 Faecal urgency
        ME07.Y Other specified faecal incontinence
        ME07.Z Faecal incontinence, unspecified
      ME08 Flatulence or related conditions
      ME09 Rectal tenesmus
      ME0A Visible peristalsis
      ME0B Problems with defaecation, not otherwise specified
      ME0Y Other specified symptoms related to the lower gastrointestinal tract or abdomen
    ME10 Abnormalities related to hepatobiliary system
      ME10.0 Hepatomegaly or splenomegaly
        ME10.00 Hepatomegaly, not elsewhere classified
        ME10.01 Splenomegaly, not elsewhere classified
        ME10.02 Hepatomegaly with splenomegaly
      ME10.1 Unspecified jaundice
    ME1Y Other specified symptoms or signs involving the digestive system or abdomen
  Clinical findings in the digestive system or abdomen
    ME20 Clinical findings in specimens from digestive organs or abdominal cavity
      ME20.0 Abnormal level of enzymes in specimens from digestive organs or abdominal cavity
      ME20.1 Abnormal level of hormones in specimens from digestive organs or abdominal cavity
      ME20.2 Abnormal level of drugs, medicaments or biological substances in specimens from digestive organs or abdominal cavity
      ME20.3 Abnormal level of substances chiefly nonmedicinal as to source in specimens from digestive organs or abdominal cavity
      ME20.4 Abnormal immunological findings in specimens from digestive organs or abdominal cavity
      ME20.5 Abnormal microbiological findings in specimens from digestive organs or abdominal cavity
      ME20.6 Abnormal cytological findings in specimens from digestive organs or abdominal cavity
      ME20.7 Abnormal histological findings in specimens from digestive organs or abdominal cavity
      ME20.Y Other specified clinical findings in specimens from digestive organs or abdominal cavity
      ME20.Z Clinical findings in specimens from digestive organs or abdominal cavity, unspecified
    ME21 Clinical findings on diagnostic imaging of liver or biliary tract
    ME22 Clinical findings on diagnostic imaging of digestive tract
    ME23 Results of function studies of the digestive system
    ME24 Clinical manifestations of the digestive system
      ME24.0 Digestive system abscess
      ME24.1 Digestive system fistula
      ME24.2 Digestive system obstruction
      ME24.3 Digestive system perforation
        ME24.30 Perforation of small intestine
        ME24.31 Perforation of large intestine
        ME24.35 Perforation of gallbladder or bile ducts
        ME24.3Y Digestive system perforation of other specified site
        ME24.3Z Digestive system perforation of unspecified site
      ME24.4 Digestive system stenosis
      ME24.5 Digestive system ulcer
      ME24.6 Digestive system dilatation
      ME24.7 Digestive system incarceration
      ME24.8 Digestive system strangulation or gangrene
      ME24.9 Gastrointestinal bleeding
        ME24.90 Acute gastrointestinal bleeding, not elsewhere classified
        ME24.91 Chronic gastrointestinal bleeding, not elsewhere classified
        ME24.9Z Gastrointestinal bleeding, unspecified
      ME24.A Other digestive system haemorrhage, not elsewhere classified
        ME24.A0 Obscure gastrointestinal bleeding
        ME24.A1 Haemorrhage of anus or rectum
        ME24.A2 Oesophageal haemorrhage
        ME24.A3 Haematochezia
        ME24.A4 Melaena
        ME24.A5 Haematemesis
        ME24.A6 Positive occult blood in stool
      ME24.Y Other specified clinical manifestations of the digestive system
    ME2Y Other specified clinical findings in the digestive system or abdomen
  ME4Y Other specified symptoms, signs or clinical findings of the digestive system or abdomen
Symptoms, signs or clinical findings involving the skin
  Symptoms or signs involving the skin
    ME60 Skin lesion of uncertain or unspecified nature
      ME60.0 Skin lesion of uncertain nature
      ME60.1 Pigmented skin lesion of uncertain nature
      ME60.2 Ulcer of skin of uncertain nature
      ME60.3 Keratosis of skin of uncertain or unspecified nature
      ME60.Z Skin lesion of unspecified nature
    ME61 Subcutaneous swelling, mass or lump of uncertain or unspecified nature
    ME62 Acute skin eruption of uncertain or unspecified nature
      ME62.0 Acute erythematous skin eruption
      ME62.1 Acute purpuric skin eruption
      ME62.2 Acute urticarial skin eruption
      ME62.3 Acute maculopapular skin eruption
      ME62.4 Acute papular skin eruption
      ME62.5 Acute exudative skin eruption
      ME62.6 Acute blistering skin eruption
      ME62.7 Acute desquamating skin eruption
      ME62.8 Acute discoid or annular skin eruption
      ME62.9 Acute excoriation of skin
      ME62.Y Other specified acute skin eruption of uncertain or unspecified nature
    ME63 Chronic skin disorder of uncertain or unspecified nature
      ME63.0 Chronic erythematous skin disorder
      ME63.1 Chronic urticarial skin disorder
      ME63.2 Chronic papular skin disorder
      ME63.3 Chronic blistering skin disorder
      ME63.4 Chronic scaling or hyperkeratotic skin disorder
      ME63.5 Chronic lichenified skin disorder
      ME63.6 Chronic discoid or annular skin disorder
      ME63.7 Chronic excoriation of skin
    ME64 Non-specific cutaneous vascular signs
      ME64.0 Erythema
      ME64.1 Cyanosis
      ME64.2 Pallor
      ME64.3 Petechiae
      ME64.4 Flushing
    ME65 Disturbances of skin sensation of unspecified aetiology
      ME65.0 Burning of skin
      ME65.1 Itching of skin
      ME65.2 Pain or tenderness of skin
      ME65.3 Stinging of skin
      ME65.4 Tingling of skin
      ME65.Y Other specified disturbance of skin sensation
    ME66 Miscellaneous non-specific skin-related symptoms or signs
      ME66.0 Abnormal sensitivity to light or UV radiation of uncertain or unspecified nature
      ME66.1 Changes in skin texture
      ME66.2 Excess and redundant skin
      ME66.3 Symptom or complaint relating to hair or scalp
      ME66.4 Symptom or complaint relating to nails
      ME66.5 Complaint of abnormal sweating
      ME66.6 Rash
        ME66.60 Rash localised
        ME66.61 Rash generalised
        ME66.6Y Other specified rash
        ME66.6Z Rash, unspecified
      ME66.Y Other specified skin changes
    ME67 Skin disorder of uncertain or unspecified nature
    ME6Y Other specified symptoms or signs involving the skin
Symptoms, signs or clinical findings of the musculoskeletal system
  Symptoms or signs of the musculoskeletal system
    ME80 Clicking hip
    ME81 Musculoskeletal chest pain
      ME81.0 Intercostal pain
      ME81.Y Other specified musculoskeletal chest pain
      ME81.Z Musculoskeletal chest pain, unspecified
    ME82 Pain in joint
    ME83 Rheumatism, unspecified
    ME84 Spinal pain
      ME84.0 Cervical spine pain
      ME84.1 Thoracic spine pain
      ME84.2 Low back pain
        ME84.20 Lumbago with sciatica
        ME84.2Y Other specified low back pain
        ME84.2Z Low back pain, unspecified
      ME84.3 Sciatica
      ME84.Z Spinal pain, unspecified
    ME85 Stiffness of joint
    ME86 Symptom or complaint of a body part
      ME86.0 Symptom or complaint of the ankle
      ME86.1 Symptom or complaint of the arm
      ME86.2 Symptom or complaint of the back
        ME86.20 Back syndrome without radiating pain
        ME86.21 Back syndrome with radiating pain
        ME86.22 Symptom or complaint of the low back
        ME86.2Y Other specified symptom or complaint of the back
        ME86.2Z Symptom or complaint of the back, unspecified
      ME86.3 Symptom or complaint of the chest
      ME86.4 Symptom or complaint of the elbow
      ME86.5 Symptom or complaint of the flank or axilla
      ME86.6 Symptom or complaint of the foot or toe
      ME86.7 Symptom or complaint of the hand or finger
      ME86.8 Symptom or complaint of the hip
      ME86.9 Symptom or complaint of the jaw
      ME86.A Symptom or complaint of the knee
      ME86.B Symptom or complaint of the leg or thigh
      ME86.C Symptom or complaint of the neck
      ME86.D Symptom or complaint of the shoulder
        ME86.D0 Shoulder syndrome
        ME86.DY Other specified symptom or complaint of the shoulder
        ME86.DZ Symptom or complaint of the shoulder, unspecified
      ME86.E Symptom or complaint of the wrist
      ME86.F Symptom or complaint of joint, not otherwise specified
      ME86.G Symptom or complaint of muscle, not otherwise specified
      ME86.Y Problem of other specified body part
      ME86.Z Problem of unspecified body part
    ME8Y Other specified symptoms or signs of the musculoskeletal system
  Clinical findings in the musculoskeletal system
    ME90 Clinical findings on diagnostic imaging of skull and head
    ME91 Clinical findings on diagnostic imaging of limbs
    ME92 Clinical findings on diagnostic imaging of other parts of musculoskeletal system
      ME92.0 Wedging of vertebra
      ME92.1 Bony erosion
      ME92.Y Other specified clinical findings on diagnostic imaging of other parts of musculoskeletal system
      ME92.Z Clinical findings on diagnostic imaging of other parts of musculoskeletal system, unspecified
    ME93 Biomechanical lesions, not elsewhere classified
      ME93.0 Segmental and somatic dysfunction
      ME93.1 Subluxation stenosis of neural canal
      ME93.2 Osseous stenosis of neural canal
      ME93.3 Connective tissue stenosis of neural canal
      ME93.4 Intervertebral disc stenosis of neural canal
        ME93.40 Intervertebral disc stenosis of neural canal, head region
        ME93.41 Intervertebral disc stenosis of neural canal, cervical region
        ME93.42 Intervertebral disc stenosis of neural canal, thoracic region
        ME93.43 Intervertebral disc stenosis of neural canal, lumbar region
        ME93.44 Intervertebral disc stenosis of neural canal, sacral region
        ME93.4Y Other specified intervertebral disc stenosis of neural canal
        ME93.4Z Intervertebral disc stenosis of neural canal, unspecified
      ME93.5 Osseous and subluxation stenosis of intervertebral foramina
      ME93.6 Connective tissue and disc stenosis of intervertebral foramina
      ME93.Y Other specified biomechanical lesions, not elsewhere classified
      ME93.Z Biomechanical lesions, unspecified
    ME9Y Other specified clinical findings in the musculoskeletal system
  MF1Y Other specified symptoms, signs or clinical findings of the musculoskeletal system
Symptoms, signs or clinical findings of the genitourinary system
  Symptoms, signs or clinical findings involving the female genital system
    MF30 Breast lump or mass female
    MF31 Breast or lactation symptom or complaint
    MF32 Menopausal symptom or complaint
    MF33 Premenstrual symptom or complaint
    MF34 Pregnancy symptom or complaint
    MF35 Postpartum symptom or complaint
    MF36 Other symptom or complaint of vagina
    MF37 Symptom or complaint of female nipple
    MF38 Symptom or complaint of female pelvis
    MF39 Symptom or complaint of the vulva
    MF3A Vaginal discharge
    MF3Y Other specified symptoms, signs or clinical findings involving the female genital system
  Symptoms, signs or clinical findings involving the male genital system
    MF40 Problems of male genital organs
      MF40.0 Symptom or complaint of the penis
        MF40.00 Pain in penis
        MF40.0Y Other specified symptom or complaint of the penis
        MF40.0Z Symptom or complaint of the penis, unspecified
      MF40.1 Problems of the prostate
      MF40.2 Symptom or complaint of the scrotum or testis
        MF40.20 Acute scrotal pain
        MF40.21 Testicular pain
        MF40.2Y Other specified symptom or complaint of the scrotum or testis
        MF40.2Z Symptom or complaint of the scrotum or testis, unspecified
      MF40.3 Retrograde ejaculation
      MF40.Y Other specified problems of male genital organs
      MF40.Z Problems of male genital organs, unspecified
    MF41 Symptom or complaint of male sexual function
    MF42 Retractile testis migrans
    MF4Y Other specified symptoms, signs or clinical findings involving the male genital system
  Symptoms, signs or clinical findings involving the urinary system
    MF50 Abnormal micturition
      MF50.0 Frequent micturition
      MF50.1 Pollakiuria
      MF50.2 Urinary incontinence
        MF50.20 Stress incontinence
        MF50.21 Urge Incontinence
        MF50.22 Mixed incontinence
        MF50.23 Functional urinary incontinence
        MF50.24 Reflex incontinence
        MF50.2Y Other specified urinary incontinence
        MF50.2Z Urinary incontinence, unspecified
      MF50.3 Retention of urine
      MF50.4 Haematuria
        MF50.40 Macroscopic haematuria
        MF50.41 Microscopic haematuria
        MF50.4Z Haematuria, unspecified
      MF50.5 Extravasation of urine
      MF50.6 Other difficulties with micturition
        MF50.60 Hesitancy of micturition
        MF50.61 Poor urinary stream
        MF50.62 Splitting of urinary stream
        MF50.63 Urgency of urination
        MF50.64 Feeling of incomplete bladder emptying
        MF50.65 Straining to void
        MF50.6Y Other specified difficulties with micturition
        MF50.6Z Difficulties with micturition, unspecified
      MF50.7 Dysuria
      MF50.8 Vesical tenesmus
      MF50.Y Other specified abnormal micturition
      MF50.Z Abnormal micturition, unspecified
    MF51 Anuria or oliguria
    MF52 Bladder pain
    MF53 Extrarenal uraemia
    MF54 Macroscopic changes of size of the kidney
      MF54.0 Smooth contracted kidney
      MF54.1 Irregularly contracted kidney
      MF54.2 Small kidney
      MF54.Y Other specified macroscopic changes of size of the kidney
      MF54.Z Macroscopic changes of size of the kidney, unspecified
    MF55 Polyuria
    MF56 Renal colic
    MF57 Symptom or complaint of bladder
    MF58 Urethral discharge
    MF59 Urinary symptom or complaint
    MF5Y Other specified symptoms, signs or clinical findings involving the urinary system
  Clinical findings in specimens from female genital organs
    MF60 Abnormal level of enzymes in specimens from female genital organs
    MF61 Abnormal level of hormones in specimens from female genital organs
    MF62 Abnormal level of drugs, medicaments or biological substances in specimens from female genital organs
    MF63 Abnormal level of substances chiefly nonmedicinal as to source in specimens from female genital organs
    MF64 Abnormal immunological findings in specimens from female genital organs
    MF65 Abnormal microbiological findings in specimens from female genital organs
    MF66 Abnormal cytological findings in specimens from female genital organs
      MF66.0 Abnormal cervix smear
      MF66.Y Other specified abnormal cytological findings in specimens from female genital organs
      MF66.Z Abnormal cytological findings in specimens from female genital organs, unspecified
    MF67 Abnormal histological findings in specimens from female genital organs
    MF68 Abnormal chromosomal findings in specimens from female genital organs
    MF6Y Other specified clinical findings in specimens from female genital organs
    MF6Z Clinical findings in specimens from female genital organs, unspecified
  Clinical findings in specimens from male genital organs
    MF70 Abnormal level of enzymes in specimens from male genital organs
    MF71 Abnormal level of hormones in specimens from male genital organs
    MF72 Abnormal level of drugs, medicaments or biological substances in specimens from male genital organs
    MF73 Abnormal level of substances chiefly nonmedicinal as to source in specimens from male genital organs
    MF74 Abnormal immunological findings in specimens from male genital organs
    MF75 Abnormal microbiological findings in specimens from male genital organs
    MF76 Abnormal cytological findings in specimens from male genital organs
    MF77 Abnormal histological findings in specimens from male genital organs
    MF78 Abnormal chromosomal findings in specimens from male genital organs
    MF7Y Other specified clinical findings in specimens from male genital organs
    MF7Z Clinical findings in specimens from male genital organs, unspecified
  Clinical findings in specimens from the urinary system
    MF80 Diffuse mesangial sclerosis
    MF81 Fibronectin glomerulopathy
    MF82 Lipoprotein glomerulopathy
    MF83 Diabetic glomerular changes
    MF84 Pauci-immune proliferative glomerulonephritis
    MF85 Anti-glomerular basement membrane antibody mediated disease
